Model for repair of camptothecin-induced replicative damage
Yeast Tdp1 and Rad1-Rad10 function as redundant pathways for repairing Top1 replicative damage. John R. Vance, et al. Proc Natl Acad Sci U S A. 2002 Oct 15;99(21):13669-13674. PMC129737, F5

Model for repair of camptothecin-induced replicative damage. The drawing depicts selected DNA lesions and repair intermediates (numbered) that might occur after a replisome (large oval) collides with a Top1 cleavage complex (small oval). The outcomes vary depending on whether Top1 was attached to the leading strand template (Top) or lagging strand template (Bottom). Possible repair steps are indicated by arrows, including enzymatic reversal of the Top1 cleavage complex by Top1 itself, repair that includes Top1 removal by Tdp1, and repair that includes Top1 removal by Rad1-Rad10. Smaller pathway arrows indicate less favored possibilities. Arrowheads in the drawings indicate DNA synthesis by a replication fork. The dashed line represents repair synthesis that must occur before formation of the recombination D-loop. See text for further discussion.

Possible Homo sapiens genes, matched automatically to the figure's text: TDP1, RAD1, TOP1
